superpathway of L-phenylalanine and L-tyrosine biosynthesis

Organisms with evidence: Arabidopsis thaliana, Salinispora tropica, Escherichia coli str. K-12 substr. MG1655, Bacillus subtilis, Synechocystis sp. PCC 6803, Pseudomonas aeruginosa PAO1
Source: MetaCyc
The source copy stores no step order; order and directions below are inferred from shared metabolites.

Steps:
1. chorismate <=> prephenate (EC 5.4.99.5; CHORISMATEMUT-RXN)
   enzyme: chorismate mutase [Arabidopsis thaliana], encoded by AtCM2 (At5g10870); located in cytosol
   enzyme: chorismate mutase [Salinispora tropica], encoded by Strop_3818 (A4XBF0)
   enzyme: chorismate mutase, gene not recorded (protein AroH); inhibited by prephenate
   enzyme: chorismate mutase [Escherichia coli], encoded by tyrA (b2600); inhibited by L-tyrosine, prephenate; located in cytosol
   enzyme: chorismate mutase [Arabidopsis thaliana], encoded by AtCM1 (At3g29200); activated by L-tryptophan (allosteric); inhibited by L-phenylalanine (allosteric), L-tyrosine (allosteric); located in chloroplast
   enzyme: chorismate mutase [Arabidopsis thaliana], encoded by CM3 (At1g69370); activated by L-tryptophan (allosteric); inhibited by L-tyrosine (allosteric), L-phenylalanine (allosteric); located in chloroplast
   enzyme: chorismate mutase [Escherichia coli], encoded by pheA (b2599); inhibited by (S)-2-hydroxyglutarate, prephenate (competitive), citrate (competitive), L-phenylalanine (allosteric), 2,4,6-trinitrobenzene sulfonate; located in cytosol
   enzyme: chorismate mutase [Bacillus subtilis], encoded by aroA
   enzyme: chorismate mutase [Bacillus subtilis], encoded by aroH; located in cytosol
2. prephenate + L-glutamate <=> L-arogenate + 2-oxoglutarate (EC 2.6.1.79; PREPHENATE-TRANSAMINE-RXN)
   enzyme: prephenate aminotransferase, gene not recorded
3. prephenate + L-aspartate <=> L-arogenate + oxaloacetate (EC 2.6.1.78; PREPHENATE-ASP-TRANSAMINE-RXN)
   enzyme: glutamate-prephenate aminotransferase, gene not recorded
   follows step 1
4. L-arogenate + NADP+ => L-tyrosine + CO2 + NADPH (EC 1.3.1.78; RXN-5682)
   enzyme: arogenate dehydrogenase [Arabidopsis thaliana], encoded by TyrAAT2 (At1g15710); inhibited by L-tyrosine (competitive)
   enzyme: arogenate dehydrogenase [Synechocystis sp. PCC 6803], encoded by tyrAa (P73906); inhibited by L-tyrosine (allosteric)
   enzyme: arogenate dehydrogenase [Arabidopsis thaliana], encoded by TyrAAT1 (At5g34930); inhibited by NADPH (competitive), L-tyrosine (competitive); located in plastid
   follows step 2
5. H+ + L-arogenate => CO2 + H2O + L-phenylalanine (EC 4.2.1.91; CARBOXYCYCLOHEXADIENYL-DEHYDRATASE-RXN)
   enzyme: arogenate dehydratase, gene not recorded; activated by L-tyrosine; inhibited by L-phenylalanine (competitive)
   enzyme: arogenate dehydratase [Pseudomonas aeruginosa], encoded by pheC (PA3475)
   enzyme: arogenate dehydratase, gene not recorded; activated by L-tyrosine (allosteric); inhibited by Co2+, Zn2+, L-phenylalanine, Cu2+
   enzyme: arogenate dehydratase, gene not recorded; activated by L-tyrosine (allosteric); inhibited by L-phenylalanine (competitive)
   follows step 2, 3

Genes (12): AtCM2, Strop_3818, tyrA, AtCM1, CM3, pheA, aroA, aroH, TyrAAT2, tyrAa, TyrAAT1, pheC

Identifier: PWY-3481
Pathway class: Amino Acid Biosynthesis
Sub-pathways: L-phenylalanine biosynthesis II; L-tyrosine biosynthesis II
Expected taxonomic range: Viridiplantae
Key reactions: arogenate dehydrogenase; arogenate dehydratase
